Pathway figure: Factor H: A Complement Regulator in Health and Disease, and a Mediator of Cellular Interactions
Paper: Factor H: A Complement Regulator in Health and Disease, and a Mediator of Cellular Interactions. Anne Kopp, et al. Biomolecules. 2012 Mar;2(1):46-75. PMC4030870, F1
Text mining of the figure suggests these Homo sapiens genes: C1QA, C1QB, C3, MBL2, MBL3P, ERVK-2, ERVK-3, C5, C5AR1

Caption: Complement activation pathways and the regulatory role of factor H.Complement activation is initiated by the recognition molecules of the classical (C1q) and lectin (MBL, ficolins) pathways or by the hydrolysis of the C3 thioester bond (alternative pathway). All three activation cascades lead to the assembly of C3 convertase enzymes that cleave the central C3 molecule into C3a and C3b. C3b deposits to nearby surfaces and, if not inactivated, it forms additional C3 convertases (amplification loop). The binding of C3b to an existing C3 convertase results in a C5 convertase that cleaves C5 into C5a, a potent anaphylatoxin, and C5b. C5b binds to surfaces and by binding C6, C7, C8 and several C9 molecules a terminal membrane attack complex is formed that allows target cell lysis. The system is controlled by several fluid phase and membrane-bound regulators that act at various steps of the activation cascade. Factor H is the major fluid-phase regulator of the alternative pathway, as it prevents the formation of the C3 and C5 convertases, facilitates the disassembly of already formed convertases and acts as a cofactor for the inactivation (enzymatic cleavage) of C3b.
